A drug

Properties:
  Formula: C6462H9938N1738O2022S46
  Exact mass: 145709.5404
  Mol weight: 145799.56
  Type: Peptide Monoclonal antibody
  Sequence: (Heavy chain) QVQLVQSGGG VVQPGRSLRL SCKASGYTFT RYTMHWVRQA PGKGLEWIGY INPSRGYTNY NQKVKDRFTI SRDNSKNTAF LQMDSLRPED TGVYFCARYY DDHYCLDYWG QGTPVTVSSA STKGPSVFPL APSSKSTSGG TAALGCLVKD YFPEPVTVSW NSGALTSGVH TFPAVLQSSG LYSLSSVVTV PSSSLGTQTY ICNVNHKPSN TKVDKKVEPK SCDKTHTCPP CPAPEAAGGP SVFLFPPKPK DTLMISRTPE VTCVVVDVSH EDPEVKFNWY VDGVEVHNAK TKPREEQYNS TYRVVSVLTV LHQDWLNGKE YKCKVSNKAL PAPIEKTISK AKGQPREPQV YTLPPSRDEL TKNQVSLTCL VKGFYPSDIA VEWESNGQPE NNYKTTPPVL DSDGSFFLYS KLTVDKSRWQ QGNVFSCSVM HEALHNHYTQ KSLSLSPGK (Light chain) DIQMTQSPSS LSASVGDRVT ITCSASSSVS YMNWYQQTPG KAPKRWIYDT SKLASGVPSR FSGSGSGTDY TFTISSLQPE DIATYYCQQW SSNPFTFGQG TKLQITRTVA APSVFIFPPS DEQLKSGTAS VVCLLNNFYP REAKVQWKVD NALQSGNSQE SVTEQDSKDS TYSLSSTLTL SKADYEKHKV YACEVTHQGL SSPVTKSFNR GEC (Disulfide bridge: H22-H96, H146-H202, H263-H323, H369-H427, H228-H'228, H222-L213, L23-L87, L133-L193)

Efficacy:
  Antidiabetic, Anti-CD3 antibody

Diseases:
  Type 1 diabetes

Targets:
  CD3

Pathways of the targets:
  Th1 and Th2 cell differentiation (hsa04658)
  Th17 cell differentiation (hsa04659)
  T cell receptor signaling pathway (hsa04660)

This drug is Teplizumab (USAN/INN).
KEGG drug D09013
Also called: Teplizumab-mzwv; Tzield (TN)

Classification:
  Anatomical Therapeutic Chemical (ATC) classification > A ALIMENTARY TRACT AND METABOLISM > A10 DRUGS USED IN DIABETES > A10X OTHER DRUGS USED IN DIABETES > A10XX Other drugs used in diabetes > A10XX01 Teplizumab
  USP drug classification > Blood Glucose Regulators > Antidiabetic Agents > Glucose Control Agents, Other > Teplizumab
  Target-based classification of drugs > Cell surface molecules and ligands > Other cell surface molecules > CD molecules > CD3
  New drug approvals in the USA [br08319.html] > New molecular entities and new therapeutic biological products
  New drug approvals in Europe [br08329.html] > European public assessment reports (EPAR) authorised medicine
  New drug approvals in the USA, Europe and Japan [br08328.html] > Approval dates by FDA, EMA and PMDA

Comment:
  ATC code: A10XX01
  Product: D09013<US>

Cross-references:
  CAS: 876387-05-2
  PubChem: 96025696
